# nicotinic acetylcholine receptor alpha-7
KEGG ortholog K04809
Symbol: CHRNA7

Pathways:
  Calcium signaling pathway (map04020)
  Neuroactive ligand-receptor interaction (map04080)
  Neuroactive ligand signaling (map04082)
  Cholinergic synapse (map04725)
  Alzheimer disease (map05010)
  Pathways of neurodegeneration - multiple diseases (map05022)
  Nicotine addiction (map05033)
  Chemical carcinogenesis - receptor activation (map05207)

Diseases:
  Chromosome 15q13.3 microdeletion syndrome (H01877)

Functional classification:
  KEGG Orthology (KO) > Brite Hierarchies > Protein families: signaling and cellular processes > Ion channels
  Ion channels > Ligand-gated channels > Acetylcholine (nicotinic)

Genes in model organisms:
  Homo sapiens (human): CHRNA7, CHRFAM7A
  Mus musculus (house mouse): Chrna7
  Rattus norvegicus (rat): Chrna7
  Danio rerio (zebrafish): chrna8, LOC101882451, chrna7a, chrna11

Cross-references:
  GO: 0004889 0015464
  TC: 1.A.9.1

References:
  Peng X et al. Human alpha 7 acetylcholine receptor: cloning of the alpha 7 subunit from the SH-SY5Y cell line and determination of pharmacological properties of native receptors and functional alpha 7 homomers expressed in Xenopus oocytes. Mol Pharmacol 45:546-54 (1994) PMID:8145738
  Papke RL et al. The activity of GAT107, an allosteric activator and positive modulator of alpha7 nicotinic acetylcholine receptors (nAChR), is regulated by aromatic amino acids that span the subunit interface. J Biol Chem 289:4515-31 (2014) doi:10.1074/jbc.M113.524603
